Reaction: L-aspartate + H(+) + N-Terminal amino acid = Peptide-with-N-terminal-Aspartate + H2O
Mass and charge balanced.

The same reaction in each source database:
- ModelSEED: H2O + Peptide-with-N-terminal-Aspartate = L-Aspartate + N-Terminal amino acid

Names: aspartyl aminopeptidase
EC numbers: 3.4.11.21 (aspartyl aminopeptidase)
Source identifiers: ModelSEED rxn42527
MetaNetX MNXR184659
